FAM24B
Organism: Homo sapiens
Identifier: Q8N5W8
Protein name: Protein FAM24B

Regulation collected from pathway and interaction resources:
- AR (Androgen receptor) regulates transcription of FAM24B [HTRIdb; PMID 20610535]

Intercellular roles and location: ecm, secreted, transmembrane, transmembrane predicted